A KEGG ortholog group

This ortholog is bacterial microcompartment shell protein.
KEGG ortholog K27263
Symbol: pduB
